MYG1 (SGD:S000000958)
Organism: Saccharomyces cerevisiae S288C
Type: Gene Ontology causal activity model

Annotated activities:
- MYG1 has no recorded molecular function [no data found: GO_REF:0000015]
- MYG1 acts in positive regulation of cellular respiration [mutant phenotype: PMID 31081026]
Other statements:
- MYG1 (located in chromatin) [direct assay: PMID 31323700]
- MYG1 (located in cytoplasm) [high throughput direct assay: PMID 14562095]
- MYG1 (located in nucleus) [direct assay: PMID 31323700]